EC 1.14.11.2: procollagen-proline 4-dioxygenase (BRENDA) (part 10 of 10)
Reaction: Procollagen L-proline + 2-oxoglutarate + O2 = procollagen trans-4-hydroxy-L-proline + succinate + CO2

Protein in Mytilus edulis: marine mussel [Marumo 1987]
Substrates and products in Mytilus edulis: (L-Pro-L-Pro-Gly)10 + 2-oxoglutarate + O2 <=> (L-Pro-L-Pro-Gly)10-trans-4-hydroxy-L-proline + succinate + CO2 [Marumo 1987]; (Pro-Pro-Gly)n + 2-oxoglutarate + O2 -> (Pro-4-hydroxy-Pro-Gly)n + succinate + CO2 (n: 1,5,10; product: n: 1,5,10) [Marumo 1987]; no activity with poly-L-proline or the unhydroxylated decapeptide analog (Ala-Lys-Pro-Ser-Tyr-Pro-Pro-Thr-Tyr-Lys) of the polyphenolic protein [Marumo 1987]
Cofactors in Mytilus edulis: 2-oxoglutarate [Marumo 1987]; ascorbate [Marumo 1987]
Metals and ions in Mytilus edulis: Fe2+ [Marumo 1987]
Activators (+) in Mytilus edulis: bovine serum albumin (activation) [Marumo 1987]; catalase (activation) [Marumo 1987]; dithiothreitol (activation) [Marumo 1987]
Inhibitors (-) in Mytilus edulis: 2,2'-dipyridyl [Marumo 1987]; EDTA [Marumo 1987]; high concentrations of salts are inhibitory [Marumo 1987]; poly(L-proline) (competitive inhibition) [Marumo 1987]; Zn2+ [Marumo 1987]
KM in Mytilus edulis: 0.17 mM for (L-Pro-L-Pro-Gly)10 [Marumo 1987]
Specific activity in Mytilus edulis: 0.00162 µmol/min/mg (after affinity chromatography, 6 M-urea-eluted) [Marumo 1987]; 0.052 µmol/min/mg (after affinity chromatography, poly-L-proline-eluted) [Marumo 1987]
Source tissue in Mytilus edulis: foot muscle [Marumo 1987]
Subunits in Mytilus edulis: tetramer (alpha2beta2, alpha: 60000, beta: 57000, ratio 1.3 to 4, SDS-PAGE) [Marumo 1987]
Molecular weight in Mytilus edulis: 230000-240000 Da (gel filtration) [Marumo 1987]
pH optimum in Mytilus edulis: 7.8-8.3 [Marumo 1987]
Temperature optimum in Mytilus edulis: 20 °C [Marumo 1987]
Thermal stability in Mytilus edulis: 30 °C (denaturation above) [Marumo 1987]
Purification in Mytilus edulis: using column chromatography on DEAE-cellulose, gel filtration and affinity chromatography [Marumo 1987]

Protein in Dictyostelium discoideum: phyA (Q86KR9) [van der Wel 2005]; studied in [West 2007]; P4H1 is the Dictyostelium ortholog of human PHD2 except that it modifies Skp1 rather than HIF1alpha [Zhang 2012]
Substrates and products in Dictyostelium discoideum: His10-rSkp1A + ? -> ? [van der Wel 2005]; P4H1 modifies Skp1, an adaptor of the SCF class of E3-Ub ligases [Zhang 2012]
Cofactors in Dictyostelium discoideum: ascorbate (dependent on physiological concentrations of ascorbate) [van der Wel 2005]; O2 (dependent on physiological concentrations of O2) [van der Wel 2005]
Inhibitors (-) in Dictyostelium discoideum: 3,4-dihydroxybenzoate [van der Wel 2005]; 3,4-dihydroxyphenyl acetate (IC50: 0.3 mM) [van der Wel 2005]; CoCl2 (IC50: 0.00025 mM) [van der Wel 2005]
IC50 in Dictyostelium discoideum: 0.00025 mM for CoCl2 (IC50: 0.00025 mM) [van der Wel 2005]; 0.3 mM for 3,4-dihydroxyphenyl acetate (IC50: 0.3 mM) [van der Wel 2005]
KM in Dictyostelium discoideum: 0.00002 mM for His10-rSkp1A [van der Wel 2005]
Localisation in Dictyostelium discoideum: cytosol [van der Wel 2005]
Source tissue in Dictyostelium discoideum: in all cells, expression of an O2-dependent prolyl-4-hydroxylase P4H1 [West 2007]
Variants in Dictyostelium discoideum: P4H1 null mutant cells differentiate the basic pre-stalk and pre-spore cell types but exhibit a selectively increased O2 requirement for culmination, from 12% to near or above ambient levels. Overexpression of P4H1 reduces the O2 requirement to below 5%. P4H1-expressing cells accumulate at the anterior end, suggesting that P4H1 enables transcellular signaling by the tip [West 2007]
Molecular weight in Dictyostelium discoideum: 30000 Da (SDS-PAGE) [van der Wel 2005]; 33350 Da (calculated from sequence of cDNA) [van der Wel 2005]
pI in Dictyostelium discoideum: 6.9 (predicted value according to the amino acid sequence) [van der Wel 2005]
Cloning in Dictyostelium discoideum: expressed in Escherichia coli [van der Wel 2005]
Purification in Dictyostelium discoideum: DEAE-Sepharose fast flow anion exchange chromatography, phenyl-Sepharose fast flow column chromatography and Source 15Q anion exchange chromatography [van der Wel 2005]
Names used in Dictyostelium discoideum: hypoxia-inducible factor -1alpha-type prolyl 4-hydroxylase [van der Wel 2005]; P4H1 [van der Wel 2005, Zhang 2012]; prolyl-4-hydroxylase [van der Wel 2005]; Skp1 prolyl hydroxylase [van der Wel 2005]

Protein in Panagrellus silusiae: studied in [Leushner 1978]
Substrates and products in Panagrellus silusiae: carboxymethylated collagen L-proline + 2-oxoglutarate + O2 <=> carboxymethylated collagen-trans-4-hydroxy-L-proline + succinate + CO2 [Leushner 1978]; collagen + 2-oxoglutarate + O2 -> 4-hydroxyproline containing collagen + succinate + CO2 [Leushner 1978]; effect of substrate on activity [Leushner 1978]; thermal denaturing of the triple-helical conformation of the substrate before hydroxylation [Leushner 1978]; protocollagen + 2-oxoglutarate + O2 -> 4-hydroxyproline containing protocollagen + succinate + CO2 [Leushner 1978]
Cofactors in Panagrellus silusiae: 2-oxoglutarate [Leushner 1978]; ascorbate [Leushner 1978]
Metals and ions in Panagrellus silusiae: Fe2+ [Leushner 1978]
Activators (+) in Panagrellus silusiae: catalase (activation) [Leushner 1978]; dithiothreitol (activation) [Leushner 1978]
Inhibitors (-) in Panagrellus silusiae: 1,10-phenanthroline [Leushner 1978]; 2,2'-dipyridyl [Leushner 1978]; poly(L-proline) [Leushner 1978]
KM in Panagrellus silusiae: 0.005 mM for Protocollagen [Leushner 1978]; 0.1-0.5 mM for carboxymethylated collagen L-proline [Leushner 1978]
Subunits in Panagrellus silusiae: tetramer (4 * 67000, SDS-PAGE) [Leushner 1978]
Molecular weight in Panagrellus silusiae: 67000 Da (4 * 67000, SDS-PAGE) [Leushner 1978]; 285000 Da (gel filtration) [Leushner 1978]
pH optimum in Panagrellus silusiae: 7.2 [Leushner 1978]
Temperature optimum in Panagrellus silusiae: 37 °C [Leushner 1978]
Storage in Panagrellus silusiae: -30°C, half-life of ammonium sulfate precipitated enzyme: 7.3 days, stability of enzyme purified with calcium phosphate gel: 21 days, 20-30% loss of activity [Leushner 1978]
Purification in Panagrellus silusiae: partial, using ammonium sulfate precipitation and calcium phosphate gel ion exchange [Leushner 1978]

Protein in Nicotiana tabacum: BY-2 cells [Yuasa 2005]; studied in [Munemasa 2012]
Inhibitors (-) in Nicotiana tabacum: alpha,alpha'-dipyridyl (5 mM, potent inhibitor) [Yuasa 2005]
Localisation in Nicotiana tabacum: endoplasmic reticulum [Yuasa 2005]; Golgi apparatus [Yuasa 2005]; membrane [Yuasa 2005]; Golgi membrane [Munemasa 2012]
Variants in Nicotiana tabacum: a GFP fusion protein is expressed in BY-2 cells containing mutant versions of NtP4H1.1 ((a) truncated version including transmembrane region in whcih the GFP is fused just after the first linker sequence and same mutant as (a) which in addition lacks three basic amino acids in the cytosolic tail). Mutant proteins are still found to be localized in the Golgi, indicating that NtP4H1.1 contains multiple targeting information in different regions [Munemasa 2012]
Molecular weight in Nicotiana tabacum: 32000 Da (calculated from sequence of cDNA) [Yuasa 2005]; 33000 Da (SDS-PAGE) [Yuasa 2005]
pH optimum in Nicotiana tabacum: 7.4 (assay at) [Munemasa 2012]
Cloning in Nicotiana tabacum: expressed in Escherichia coli [Yuasa 2005]; expressed in tobacco BY-2 cells as a GFP-fusion protein [Munemasa 2012]
Purification in Nicotiana tabacum: Ni-NTA agarose gel filtration [Yuasa 2005]
Names used in Nicotiana tabacum: PH [Yuasa 2005]; prolyl 4-hydroxylase [Yuasa 2005]; NtP4H1.1 [Munemasa 2012]

Protein in Glarea lozoyensis: studied in [Petersen 2003]
Natural substrates and products in Glarea lozoyensis: procollagen L-proline + 2-oxoglutarate + O2 -> procollagen trans-4-hydroxy-L-proline + succinate + CO2 [Petersen 2003]
Metals and ions in Glarea lozoyensis: Ferrous sulfate (required for activity) [Petersen 2003]
Activators (+) in Glarea lozoyensis: ascorbate (required for optimal activity) [Petersen 2003]; dithiothreitol (required for optimal activity) [Petersen 2003]
Inhibitors (-) in Glarea lozoyensis: CoCl2 (0.4 mM, complete inhibition) [Petersen 2003]; CuCl2 (0.4 mM, 67% inhibition) [Petersen 2003]; EDTA (0.4 mM, 74% inhibition) [Petersen 2003]; MgSO4 (0.4 mM, 30% inhibition) [Petersen 2003]; MnSO4 (0.4 mM, 62% inhibition) [Petersen 2003]; NiCl2 (0.4 mM, 98% inhibition) [Petersen 2003]; ZnSO4 (0.4 mM, 84% inhibition) [Petersen 2003]
Specific activity in Glarea lozoyensis: 231 µmol/min/mg [Petersen 2003]
pH optimum in Glarea lozoyensis: 7.5 [Petersen 2003]
Temperature optimum in Glarea lozoyensis: 25 °C [Petersen 2003]
Names used in Glarea lozoyensis: P4H [Petersen 2003]

Protein in Lumbricus terrestris: earthworm [Adams 1977]; studied in [Rao 1974]
Substrates and products in Lumbricus terrestris: (Gly-Ala-Pro)n + 2-oxoglutarate + O2 -> 4-hydroxyproline containing peptide + succinate + CO2 (less than 10% relative activity with respect to (Gly-Pro-Ala)n) [Adams 1977]; (Gly-Pro-Ala)n + 2-oxoglutarate + O2 -> 4-hydroxyproline containing peptide + succinate + CO2 (the best substrate) [Adams 1977]; (Pro-Gly-Pro)n + 2-oxoglutarate + O2 -> 4-hydroxyproline containing peptide + succinate + CO2 (active substrate) [Adams 1977]; the enzyme clearly prefers X position proline to Y position proline in the sequences of (Gly-Pro-Ala)n versus (Gly-Ala-Pro)n [Adams 1977]
Cofactors in Lumbricus terrestris: 2-oxoglutarate [Adams 1977]; ascorbate [Adams 1977]
Metals and ions in Lumbricus terrestris: Fe2+ [Adams 1977]
Activators (+) in Lumbricus terrestris: bovine serum albumin (activation) [Adams 1977]; dithiothreitol (activation) [Adams 1977]
Source tissue in Lumbricus terrestris: cuticle [Adams 1977]; epithelium subcuticular [Rao 1974]
Purification in Lumbricus terrestris: using ammonium sulfate fractionation, column chromatography on DEAE-cellulose and calcium phosphate gel fractionation [Adams 1977]
Organism in Lumbricus terrestris: earthworm [Rao 1974]

Protein in Cavia porcellus: studied in [Hutton 1967]
Substrates and products in Cavia porcellus: peptidyl L-proline + 2-oxoglutarate + O2 <=> peptidyl-trans-4-hydroxy-L-proline + succinate + CO2 [Hutton 1967]
Cofactors in Cavia porcellus: 2-oxoglutarate (no compound can replace alpha-ketoglutarate) [Hutton 1967]; ascorbate (requirement) [Hutton 1967]; ascorbate (Km: 0.2-1 mM, dependent on the concentrations of alpha-ketoglutarate and Fe2+, reduced pteridines can partially replace ascorbate) [Hutton 1967]; D-isoascorbate (can replace ascorbate) [Hutton 1967]
Metals and ions in Cavia porcellus: Fe2+ (no compound can replace Fe2+, Km: 0.03 mM) [Hutton 1967]
Inhibitors (-) in Cavia porcellus: gelatin (commercial, inhibitor) [Hutton 1967]; Ketomalonate (100% inhibition at 1 mM, acts by chelating ferrous ion rather than by competing with alpha-ketoglutarate) [Hutton 1967]; malonate (19% inhibition at 1 mM) [Hutton 1967]; oxalate (34% inhibition at 1 mM) [Hutton 1967]; propyl gallate (100% inhibition at 2 mM) [Hutton 1967]; succinate (51% inhibition at 1 mM) [Hutton 1967]
KM in Cavia porcellus: 0.03 mM for peptidyl L-proline [Hutton 1967]
Temperature optimum in Cavia porcellus: 30 °C [Hutton 1967]

Protein in Paramecium bursaria Chlorella virus-1: studied in [Myllyharju 2003]
Natural substrates and products in Paramecium bursaria Chlorella virus-1: procollagen L-proline + 2-oxoglutarate + O2 -> procollagen trans-4-hydroxy-L-proline + succinate + CO2 [Myllyharju 2003]
Substrates and products in Paramecium bursaria Chlorella virus-1: (L-Pro-L-Pro-Gly)10 + 2-oxoglutarate + O2 <=> (L-Pro-L-Pro-Gly)10-trans-4-hydroxy-L-proline + succinate + CO2 [Myllyharju 2003]; (Pro-Pro-Gly)10 L-proline + 2-oxoglutarate + O2 -> (Pro-Pro-Gly)10 trans-4-hydroxy-L-proline + succinate + CO2 [Myllyharju 2003]; 2-oxoglutarate + O2 + ascorbate -> succinate + dehydroascorbate + CO2 + H2O [Myllyharju 2003]; poly(L-proline) + 2-oxoglutarate + O2 -> poly trans-4-hydroxy-L-proline + succinate + CO2 [Myllyharju 2003]
Metals and ions in Paramecium bursaria Chlorella virus-1: Fe2+ (required for activity) [Myllyharju 2003]
Activators (+) in Paramecium bursaria Chlorella virus-1: ascorbate (required for activity) [Myllyharju 2003]
KM in Paramecium bursaria Chlorella virus-1: 0.0004 mM for Fe2+ [Myllyharju 2003]; 0.02 mM for 2-oxoglutarate [Myllyharju 2003]; 0.1 mM for poly(L-proline) (molecular weight 20000-40000 Da) [Myllyharju 2003]; 0.3 mM for ascorbate [Myllyharju 2003]; 2.9 mM for (L-Pro-L-Pro-Gly)10 [Myllyharju 2003]
Subunits in Paramecium bursaria Chlorella virus-1: tetramer [Myllyharju 2003]
Names used in Paramecium bursaria Chlorella virus-1: PBCV-1 P4H [Myllyharju 2003]

Protein in Lolium multiflorum: studied in [Chrispeels 1984, Cohen 1983]
Substrates and products in Lolium multiflorum: no reaction with: free proline, prolyl peptides whose residues number is four or less [Chrispeels 1984]; poly(L-Pro) + 2-oxoglutarate + O2 -> poly(4-hydroxyproline) + succinate + CO2 [Chrispeels 1984]; protocollagen + 2-oxoglutarate + O2 -> 4-hydroxyproline containing protocollagen + succinate + CO2 [Chrispeels 1984]
Cofactors in Lolium multiflorum: ascorbate [Chrispeels 1984]
Metals and ions in Lolium multiflorum: Fe2+ [Chrispeels 1984]
Localisation in Lolium multiflorum: endoplasmic reticulum (30% of the enzyme activity) [Chrispeels 1984]; Golgi apparatus (70% of the enzyme activity) [Chrispeels 1984]; Golgi apparatus [Cohen 1983]
pH optimum in Lolium multiflorum: 7.5 [Chrispeels 1984]

Protein in Onchocerca volvulus: Phy-1 (Q95W51), Phy-1 (Q95W53) [Merriweather 2001]
Substrates and products in Onchocerca volvulus: protocollagen + 2-oxoglutarate + O2 -> 4-hydroxyproline containing protocollagen + succinate + CO2 [Merriweather 2001]
Cofactors in Onchocerca volvulus: 2-oxoglutarate [Merriweather 2001]; ascorbate [Merriweather 2001]
Metals and ions in Onchocerca volvulus: Fe2+ [Merriweather 2001]
Activators (+) in Onchocerca volvulus: bovine serum albumin (activation) [Merriweather 2001]; catalase (activation) [Merriweather 2001]; dithiothreitol (activation) [Merriweather 2001]
Temperature optimum in Onchocerca volvulus: 37 °C (assay at) [Merriweather 2001]
Cloning in Onchocerca volvulus: identification of three cDNAs encoding putative alpha subunits of the enzyme, co-expression of one of these with protein-disulfide isomerase in a catalytically active form in an insect system, genomic structure [Merriweather 2001]

Protein in Phytophthora capsici: A0A4P1LYH8 [Song 2019]
Natural substrates and products in Phytophthora capsici: procollagen L-proline + 2-oxoglutarate + O2 -> procollagen trans-4-hydroxy-L-proline + succinate + CO2 [Song 2019]
Substrates and products in Phytophthora capsici: procollagen L-proline + 2-oxoglutarate + O2 -> procollagen trans-4-hydroxy-L-proline + succinate + CO2 (the binding affinity of 2-oxoglutarate to PcP4H1 is very low) [Song 2019]
Metals and ions in Phytophthora capsici: Fe2+ (Fe2+-dependent enzyme) [Song 2019]
Function in Phytophthora capsici: physiological function (prolyl 4-hydroxylase play central roles in the collagen stabilization, hypoxia sensing, and translational regulation in eukaryotes) [Song 2019]
Expression in Phytophthora capsici: up-regulated (in mycelia, all P4Hs are downregulated in response to hypoxia, but the expression of PcP4H1 is most affected. Pc4H1 is upregulated more than 110fold at the onset of infection, and Pc4H5 is upregulated 7fold, while the expression of other P4Hs is unchanged) [Song 2019]
Source tissue in Phytophthora capsici: mycelium [Song 2019]
Crystal structure in Phytophthora capsici: sitting-drop vapor diffusion method [Song 2019]
Cloning in Phytophthora capsici: expression in Escherichia coli BL21 (DE3) pLysS cells [Song 2019]
Names used in Phytophthora capsici: prolyl 4-hydroxylase [Song 2019]

Protein in Protonibea diacanthus: studied in [Rong 2019]
Natural substrates and products in Protonibea diacanthus: procollagen L-proline + 2-oxoglutarate + O2 -> procollagen trans-4-hydroxy-L-proline + succinate + CO2 [Rong 2019]
Expression in Protonibea diacanthus: up-regulated (the activity of the enzyme (P4H) in liver and swim bladder shows similar trend, showing first increase and then decrease with increasing dietary hydroxyproline. Increased dietary hydroxyproline content corresponds with significant decrease in the mRNA level of P4Halphas in swim bladder) [Rong 2019]
Source tissue in Protonibea diacanthus: liver [Rong 2019]; swim bladder [Rong 2019]
Names used in Protonibea diacanthus: P4H [Rong 2019]; P4Halpha(I) [Rong 2019]; P4Halpha(II) [Rong 2019]; P4Halpha(III) [Rong 2019]; proline 4-hydroxylase [Rong 2019]

Protein in Ulva intestinalis: studied in [Kaska 1988]
Substrates and products in Ulva intestinalis: poly(L-Pro) + 2-oxoglutarate + O2 -> poly(4-hydroxyproline) + succinate + CO2 [Kaska 1988]
Cofactors in Ulva intestinalis: ascorbate [Kaska 1988]
Metals and ions in Ulva intestinalis: Fe2+ [Kaska 1988]
Inhibitors (-) in Ulva intestinalis: 3,4-Dihydroxyphenylacetate [Kaska 1988]; 3,4-Dihydroxyphenylpropionate [Kaska 1988]
Molecular weight in Ulva intestinalis: 40000 Da (gel filtration) [Kaska 1988]

Protein in Xenopus laevis: egln1.S (Q6DFD1) (egln1.S (Q6DFD1): isoform PHD45; egln1.S (Q6DFD1): isoforms PHD28) [Imaoka 2007]
Source tissue in Xenopus laevis: embryo (in embryonic development, isoform PHD45 expression is complementary to that of PHD28. Hypoxia-inducible factor HIF-1alpha protein level is maximal around stage 20 when expression of PHD45 disappears, while expression of PHD28 reaches a maximum at stage 20. Overexpression of the ubiquitin ligase Seven-in-Absentia homolog Siah2 decreases PHD45, but not PHD28, and causes the small-eye phenotype of Xenopus) [Imaoka 2007]
Subunits in Xenopus laevis: x * 27900, calculated [Imaoka 2007]; x * 45300, calculated [Imaoka 2007]; protein contains MYND-type zinc finger and oxygenase domains [Imaoka 2007]
Molecular weight in Xenopus laevis: 27900 Da (x * 27900, calculated) [Imaoka 2007]; 45300 Da (x * 45300, calculated) [Imaoka 2007]

Protein in Helianthus tuberosus / Persea americana: studied in [Kaska 1988]
Substrates and products in Helianthus tuberosus / Persea americana: poly(L-Pro) + 2-oxoglutarate + O2 -> poly(4-hydroxyproline) + succinate + CO2 [Kaska 1988]
Cofactors in Helianthus tuberosus / Persea americana: ascorbate [Kaska 1988]
Metals and ions in Helianthus tuberosus / Persea americana: Fe2+ [Kaska 1988]
Inhibitors (-) in Helianthus tuberosus / Persea americana: 3,4-Dihydroxyphenylacetate [Kaska 1988]; 3,4-Dihydroxyphenylpropionate [Kaska 1988]

Protein in Brugia malayi: studied in [Merriweather 2001]
Inhibitors (-) in Brugia malayi: 1,10-phenanthroline [Merriweather 2001]; Coumalic acid [Merriweather 2001]; daunorubicin [Merriweather 2001]; doxorubicin [Merriweather 2001]; Pyridine 2,4-dicarboxylate (not inhibitory) [Merriweather 2001]

Protein in Daucus carota: studied in [Chrispeels 1984, Kuttan 1973]
Substrates and products in Daucus carota: no reaction with: free proline, prolyl peptides whose residues number is four or less [Chrispeels 1984]; protocollagen + 2-oxoglutarate + O2 -> 4-hydroxyproline containing protocollagen + succinate + CO2 [Chrispeels 1984]
Cofactors in Daucus carota: ascorbate [Chrispeels 1984, Kuttan 1973]
Metals and ions in Daucus carota: Fe2+ [Chrispeels 1984, Kuttan 1973]

Protein in Oryctolagus cuniculus: studied in [Ko 2001]
Natural substrates and products in Oryctolagus cuniculus: molecular mechanism of intracellular degradation of type I collagen in normal corneal endothelial cells, role of the enzyme and protein-disulfide isomerase, which is the beta subunit of the enzyme, during procollagen I biosynthesis [Ko 2001]
Localisation in Oryctolagus cuniculus: endoplasmic reticulum (co-localization with procollagen I: perinuclear site) [Ko 2001]
Source tissue in Oryctolagus cuniculus: corneal endothelium [Ko 2001]
Subunits in Oryctolagus cuniculus: tetramer (alpha2 beta2, alpha: 65000, beta: 60000, SDS-PAGE) [Ko 2001]

Protein in Sus scrofa: studied in [Cho 2007]
Source tissue in Sus scrofa: adipose tissue (increase in expression with growth stage, higher expression in muscle than in adipose tissue) [Cho 2007]; muscle (increase in expression with growth stage, higher expression in muscle than in adipose tissue) [Cho 2007]
Cloning in Sus scrofa: catalytic alpha subunit [Cho 2007]
Application in Sus scrofa: nutrition (expression level of prolyl 4-hydroxylase is higher in muscle than in adipose tissue and further depends on growth stage and animal strain) [Cho 2007]

Protein in Rattus norvegicus Sprague-Dawley: Sprague-Dawley strain [Tryggvason 1979, Tryggvason 1977, Franklin 2001]
Substrates and products in Rattus norvegicus Sprague-Dawley: procollagen L-proline + 2-oxoglutarate + O2 -> procollagen trans-4-hydroxy-L-proline + succinate + CO2 [Tryggvason 1979]; thermal denaturing of the triple-helical conformation of the substrate before hydroxylation [Tryggvason 1977]; protocollagen + 2-oxoglutarate + O2 -> 4-hydroxyproline containing protocollagen + succinate + CO2 [Tryggvason 1977]

Protein in Tropaeolum majus: studied in [Wojtaszek 1999]
Localisation in Tropaeolum majus: endoplasmic reticulum [Wojtaszek 1999]; Golgi apparatus [Wojtaszek 1999]
Source tissue in Tropaeolum majus: seed [Wojtaszek 1999]

Protein in Perkinsus olseni: A7LD83 (four enzyme isoforms, massive increase in expression in presence of a susceptible host's hemolymph. Correlation between the production of reactive oxygen species and enzyme activity) [Leite 2008]
Natural substrates and products in Perkinsus olseni: HPH isoforms are involved in infection of hosts and stress response [Leite 2008]
Names used in Perkinsus olseni: HPH [Leite 2008]

Protein in Phytophthora capsici LT1534: A0A4P1LYH8 [Song 2019]
Natural substrates and products in Phytophthora capsici LT1534: procollagen L-proline + 2-oxoglutarate + O2 -> procollagen trans-4-hydroxy-L-proline + succinate + CO2 [Song 2019]
Substrates and products in Phytophthora capsici LT1534: procollagen L-proline + 2-oxoglutarate + O2 -> procollagen trans-4-hydroxy-L-proline + succinate + CO2 (the binding affinity of 2-oxoglutarate to PcP4H1 is very low) [Song 2019]

Protein in Ascaris lumbricoides: studied in [Cain 1971]
Source tissue in Ascaris lumbricoides: egg developing [Cain 1971]

Substrates and products in Streptomyces griseoviridis P8648: L-proline + 2-oxoglutarate + O2 -> 4-hydroxyproline + succinate + CO2 (2-oxoglutarate is essential for hydroxylation) [Lawrence 1996]; 2-oxoglutarate cannot be replaced by oxalylglycine, 2-oxopentanoate, 2-oxoadipate, pyruvate or 2-oxomalonate [Lawrence 1996]

Protein in Dictyostelium discoideum AX3: phyA (Q86KR9) [van der Wel 2005]
Substrates and products in Dictyostelium discoideum AX3: His10-rSkp1A + ? -> ? [van der Wel 2005]

Protein in Mus musculus ApoE: P4ha1 (Q60715) [Cao 2016]
Natural substrates and products in Mus musculus ApoE: procollagen L-proline + 2-oxoglutarate + O2 -> procollagen trans-4-hydroxy-L-proline + succinate + CO2 [Cao 2016]

Protein in Rattus norvegicus Wistar: P4ha1 (P54001) [Liu 2015]

References:
[Marumo 1987] Marumo, K.; Waite, J.H. Prolyl 4-hydroxylase in the foot of the marine mussel Mytilus edulis L.: Purification and characterization (1987), J. Exp. Zool., 244, 365-374.
[Tryggvason 1979] Tryggvason, K.; Majamaa, K.; Kivirikko, K.I. Prolyl 3-hydroxylase and 4-hydroxylase activities in certain rat and chick-embryo tissues and age-related changes in their activities in the rat (1979), Biochem. J., 178, 127-131.
[Tryggvason 1977] Tryggvason, K.; Risteli, J.; Kivirikko, K.I. Separation of prolyl 3-hydroxylase and 4-hydroxylase activities and the 4-hydroxyproline requirement for synthesis of 3-hydroxyproline (1977), Biochem. Biophys. Res. Commun., 76, 275-281.
[Leushner 1978] Leushner, J.R.A.; Pasternak, J. Partial purification and characterization of prolyl hydroxylase from the free-living nematode Panagrellus silusiae (1978), Can. J. Zool., 56, 159-165.
[Chrispeels 1984] Chrispeels, M.J. Prolyl hydroxylase in plants (1984), Methods Enzymol., 107, 361-369.
[Kaska 1988] Kaska, D.D.; Myllylä, R.; Gunzler, V.; Gibori, A.; Kivirikko, K.I. Prolyl 4-hydroxylase from Volvox carteri. A low-Mr enzyme antigenically related to the alpha subunit of the vertebrate enzyme (1988), Biochem. J., 256, 257-263.
[Kuttan 1973] Kuttan, R.; Radhakrishnan, A.N. Biochemistry of the hydroxyprolines (1973), Adv. Enzymol. Relat. Areas Mol. Biol., 37, 273-347.
[Adams 1977] Adams, E.; Lamon, M. Prolyl hydroxylase of earthworms. Substrate specificity of an enzyme from the subcuticular epithelium (1977), J. Biol. Chem., 252, 7591-7597.
[Hutton 1967] Hutton, J.J.; Tappel, A.L.; Udenfried, S. Cofactor and substrate requirements of collagen proline hydroxylase (1967), Arch. Biochem. Biophys., 118, 231-240.
[Cain 1971] Cain, G.D.; Fairbairn, D. Protocollagen proline hydroxylase and collagen synthesis in developing eggs of Ascaris lumbricoides (1971), Comp. Biochem. Physiol. B, 40, 165-179.
[Cohen 1983] Cohen, P.B.; Schibeci, A.; Fincher, G.B. Biosynthesis of arabinogalactan-protein in Lolium multiflorum (ryegrass) endosperm cells. III. Subcellular distribution of prolyl hydroxylase (1983), Plant Physiol., 72, 754-758.
[Rao 1974] Rao, N.V.; Adams, E. Purification and properties of proline hydroxylase from earthworm subcuticular epithelium (1974), Fed. Proc., 33, 1535.
[Lawrence 1996] Lawrence, C.C.; Sobey, W.J.; Field, R.A.; Baldwin, J.E.; Schofield, C.J. Purification and initial characterization of proline 4-hydroxylase from Streptomyces griseoviridis P8648: a 2-oxoacid, ferrous-dependent dioxygenase involved in etamycin biosynthesis (1996), Biochem. J., 313, 185-191.
[Wojtaszek 1999] Wojtaszek, P.; Smith, C.G.; Bolwell, G.P. Ultrastructural localization and further biochemical characterization of prolyl 4-hydroxylase from Phaseolus vulgaris: comparative analysis (1999), Int. J. Biochem. Cell Biol., 31, 463-477.
[Franklin 2001] Franklin, T.J.; Morris, W.P.; Edwards, P.N.; Large, M.S.; Stephenson, R. Inhibition of prolyl 4-hydroxylase in vitro and in vivo by members of a novel series of phenanthrolinones (2001), Biochem. J., 353, 333-338.
[Merriweather 2001] Merriweather, A.; Guenzler, V.; Brenner, M.; Unnasch, T.R. Characterization and expression of enzymatically active recombinant filarial prolyl 4-hydroxylase (2001), Mol. Biochem. Parasitol., 116, 185-197.
[Ko 2001] Ko, M.K.; Kay, E.P. Subcellular localization of procollagen I and prolyl 4-hydroxylase in corneal endothelial cells (2001), Exp. Cell Res., 264, 363-371.
[Petersen 2003] Petersen, L.; Olewinski, R.; Salmon, P.; Connors, N. Novel proline hydroxylase activities in the pneumocandin-producing fungus Glarea lozoyensis responsible for the formation of trans 3- and trans 4-hydroxyproline (2003), Appl. Microbiol. Biotechnol., 62, 263-267.
[Myllyharju 2003] Myllyharju, J. Prolyl 4-hydroxylases, the key enzymes of collagen biosynthesis (2003), Matrix Biol., 22, 15-24.
[van der Wel 2005] van der Wel, H.; Ercan, A.; West, C.M. The Skp1 prolyl hydroxylase from Dictyostelium is related to the hypoxia-inducible factor-alpha class of animal prolyl 4-hydroxylases (2005), J. Biol. Chem., 280, 14645-14655.
[Yuasa 2005] Yuasa, K.; Toyooka, K.; Fukuda, H.; Matsuoka, K. Membrane-anchored prolyl hydroxylase with an export signal from the endoplasmic reticulum (2005), Plant J., 41, 81-94.
[Cho 2007] Cho, E.S.; Jung, W.Y.; Kwon, E.J.; Park, D.H.; Chung, K.H.; Cho, K.K.; Kim, C.W. Cloning and Expression Analysis of the ?-Subunit of Porcine Prolyl 4-hydroxylase. (2007), Asian-Australas. J. Anim. Sci., 20, 1655-1661.
[Imaoka 2007] Imaoka, S.; Muraguchi, T.; Kinoshita, T. Isolation of Xenopus HIF-prolyl 4-hydroxylase and rescue of a small-eye phenotype caused by Siah2 over-expression (2007), Biochem. Biophys. Res. Commun., 355, 419-425.
[West 2007] West, C.M.; van der Wel, H.; Wang, Z.A. Prolyl 4-hydroxylase-1 mediates O2 signaling during development of Dictyostelium (2007), Development, 134, 3349-3358.
[Leite 2008] Leite, R.B.; Brito, A.B.; Cancela, M.L. An oxygen molecular sensor, the HIF prolyl 4-hydroxylase, in the marine protist Perkinsus olseni (2008), Protist, 159, 355-368.
[Munemasa 2012] Munemasa, N.; Suyama, A.; Matsuoka, K. Role of lumenal domain on intracellular localization of tobacco membrane-anchored prolyl 4-hydroxylase (2012), Biosci. Biotechnol. Biochem., 76, 2159-2161.
[Zhang 2012] Zhang, D.; van der Wel, H.; Johnson, J.M.; West, C.M. Skp1 prolyl 4-hydroxylase of Dictyostelium mediates glycosylation-independent and -dependent responses to O2 without affecting Skp1 stability (2012), J. Biol. Chem., 287, 2006-2016.
[Cao 2016] Cao, X.Q.; Liu, X.X.; Li, M.M.; Zhang, Y.; Chen, L.; Wang, L.; Di, M.X.; Zhang, M. Overexpression of prolyl-4-hydroxylase-alpha1 stabilizes but increases shear stress-induced atherosclerotic plaque in apolipoprotein E-deficient mice (2016), Dis. Markers, 2016, 1701637 .
[Liu 2015] Liu, X.; Huang, X.; Chen, L.; Zhang, Y.; Li, M.; Wang, L.; Ge, C.; Wang, H.; Zhang, M. Mechanical stretch promotes matrix metalloproteinase-2 and prolyl-4-hydroxylase alpha1 production in human aortic smooth muscle cells via Akt-p38 MAPK-JNK signaling (2015), Int. J. Biochem. Cell Biol., 62, 15-23 .
[Song 2019] Song, W.; Yang, C.; Zhu, C.; Morris, P.; Zhang, X. Crystal structure and expression patterns of prolyl 4-hydroxylases from Phytophthora capsici (2019), Biochem. Biophys. Res. Commun., 508, 1011-1017 .
[Rong 2019] Rong, H.; Zhang, Y.; Hao, M.; Zou, W.; Yu, J.; Yu, C.; Shi, Q.; Wen, X. Effects of dietary hydroxyproline on collagen metabolism, proline 4-hydroxylase activity, and expression of related gene in swim bladder of juvenile Nibea diacanthus (2019), Fish Physiol. Biochem., 45, 1779-1790 .